EC 1.15.1.1: superoxide dismutase (BRENDA) (part 5 of 36)
Reaction: 2 superoxide + 2 H+ = O2 + H2O2

Natural substrates and products (continued):
- O2.- + H+ -> O2 + H2O2; Kluyveromyces marxianus, Kluyveromyces marxianus L3, Humicola lutea, Humicola lutea 103, Homo sapiens, Thermoascus aurantiacus, Mus musculus, Rattus norvegicus, Triticum aestivum, Citrullus lanatus, Rhodothermus sp., Rhodothermus sp. XMH10, Canis lupus familiaris, Scedosporium apiospermum, Haliotis diversicolor supertexta, Methylobacillus sp., Methylobacillus sp. SK1 / DSM 8269, Aspergillus niger, Aspergillus niger 26 [Raimondi 2008, Krumova 2008, Zheng 2007, Shijin 2007, Broeyer 2008, Trubiani 2007, Rezg 2008, Lai 2008, Rodriguez-Serrano 2007, Wang 2008, Roberts 2007, Kawakami 2007, Suzuki 2008, Lima 2007, Zhang 2008, Seo 2007, Dolashki 2008]
- O2.- + H+ -> O2 + H2O2 (Cu,ZnSOD is a urinary marker of hepatic necrosis, but not hepatic fibrosis, overview); Rattus norvegicus [Smyth 2007]
- O2.- + H+ -> O2 + H2O2 (Deinococcus radiodurans Mn-SOD is most effective at high superoxide fluxes found under conditions of high radioactivity compared to te enzyme of Escherichia coli and Homo sapiens); Deinococcus radiodurans [Abreu 2008]
- O2.- + H+ -> O2 + H2O2 (EC-SOD plays an important role in regulating inflammatory responses to pulmonary injury, EC-SOD binds directly to hyaluronic acid and may inhibit pulmonary inflammation in part by preventing superoxide-mediated fragmentation of hyaluronan to low molecular mass fragments, thereby preventing activation of polymorphic neutrophil chemotaxis by fragmented hyaluronic acid, overview); Homo sapiens [Gao 2008]
- O2.- + H+ -> O2 + H2O2 (EC-SOD plays an important role in regulating inflammatory responses to pulmonary injury, EC-SOD binds directly to hyaluronic acid via its matrix-binding domain and may inhibit pulmonary inflammation in part by preventing superoxide-mediated fragmentation of hyaluronan to low molecular mass fragments); Mus musculus [Gao 2008]
- O2.- + H+ -> O2 + H2O2 (SOD is a regulatory enzyme involved in the degradation of superoxide anions in living organisms); Bombyx mori, Hyphantria cunea [Yamamoto 2007]
- O2.- + H+ -> O2 + H2O2 (SOD1 induces Ca2+ in the cell and inhibits ERK phosphorylation in the P-ERK1/2 pathway by muscarinic receptor M1 modulation in rat pituitary GH3 cells, the effect is enhanced by oxotremorine and partially reverted by pyrenzepine, and independent from increased intracellular calcium concentration, overview); Rattus norvegicus [Secondo 2008]
- O2.- + H+ -> O2 + H2O2 (a key enzyme for fighting oxidative stress); Helicobacter pylori [Esposito 2008]
- O2.- + H+ -> O2 + H2O2 (a metalloenzyme that eliminates superoxide radicals by dismutation into hydrogen peroxide and molecular oxygen); Crypthecodinium cohnii [Dufernez 2008]
- O2.- + H+ -> O2 + H2O2 (enzyme inhibition by tetrathiomolybdate leads to antiangiogenic and antitumour effects in mice); Mus musculus [Donate 2008]
- O2.- + H+ -> O2 + H2O2 (extracellular superoxide dismutase accelerates endothelial recovery and inhibits in-stent restenosis in stented atherosclerotic Watanabe heritable hyperlipidemic rabbit aorta. Extracellular superoxide dismutase, EC-SOD, is a major component of antioxidative defense in blood vessels, and exogenously delivered EC-SOD protects against balloon-induced neointima formation and constrictive remodeling and has powerful cardioprotective properties, overview); Oryctolagus cuniculus [Braesen 2007]
- O2.- + H+ -> O2 + H2O2 (isozyme MnSOD1, the product of sodA-1 gene, is expressed at lower level compared to MnSOD2, overview); Bacillus cereus, Bacillus cereus 905 [Wang 2007]
- O2.- + H+ -> O2 + H2O2 (isozyme MnSOD2, encoded by sodA-2, plays a more important role in antioxidative stress compared to MnSOD1, overview); Bacillus cereus, Bacillus cereus 905 [Wang 2007]
- O2.- + H+ -> O2 + H2O2 (periplasmic Cu,ZnSOD protects the bacterium from exogenously generated O2.- and contributes to intracellular survival of the bacterium in macrophages); Burkholderia cenocepacia, Burkholderia cenocepacia K56-2 [Keith 2007]
- O2.- + H+ -> O2 + H2O2 (rosuvastatin induces the enzyme in aortic extracts and restores the enzyme expression in mice with combined leptin and LDL-receptor deficiency, and in THP-1 macrophages and foam cells in vitro, thus, SOD1 is a potentially important mediator of the prevention of oxLDL accumulation within atherosclerotic plaques, overview); Mus musculus [Verreth 2007]
- O2.- + H+ -> O2 + H2O2 (the enzyme catalyzes the disproportionation of superoxide via its Cu ion redox cycle [Cu-(II)/Cu(I)], protecting the organism from oxidative stress, while the neighboring Zn ion plays a structural role); Bos taurus [Deitrich 2007]
- O2.- + H+ -> O2 + H2O2 (the enzyme contributes to the virulence of many human-pathogenic fungi through its ability to neutralize toxic levels of reactive oxygen species generated by the host); Talaromyces marneffei [Thirach 2007]
- O2.- + H+ -> O2 + H2O2 (the enzyme is important in defense of cells against oxidative stress); Providencia alcalifaciens [Chen 2007]
- O2.- + H+ -> O2 + H2O2 (the enzyme is involved in hypoxic pulmonary vasoconstriction, HPV, an important physiological mechanism, which is regulated by changes in the production of and interactions among reactive oxygen species, mechanism, overview, the superoxide dismutase mimetic tempol inhibits HPV, overview); Rattus norvegicus [Hodyc 2007]
- O2.- + H+ -> O2 + H2O2 (the enzyme mutation E93A leads to a decrease in muscle cdk5 activity accompanied by a significant reduction in MyoD and cyclin D1 levels causing amyotrophic lateral sclerosis, a primarily a motor neuron disorder with early muscle denervation preceding motor neuron loss, the progressive deterioration of muscle function is potentiated by altered muscle biochemistry in these mice at a very young, presymptomatic age, overview); Homo sapiens [Park 2008]
- O2.- + H+ -> O2 + H2O2 (the enzyme prevents the inhibition of human CYP3A4, UGT1A6, and P-glycoprotein with halogenated xanthene food dyes, overview); Rattus norvegicus [Prabhu 2007]

Substrates and products:
- Fe2+-containing active site structure, overview; Sulfolobus acidocaldarius, Sulfolobus acidocaldarius DSM 639 [Knapp 1999]
- SOD activity is assayed based on its ability to compete with nitroblue-tetrazolium for superoxide anions generated by the xanthine-xanthine oxidase system, which in turn results in the inhibition of reduction of nitroblue-tetrazolium; Cenchrus americanus [Mahanty 2012]
- SOD activity is determined by a modified method of inhibition of cytochrome c reduction in a xanthine/xanthine oxidase system generating superoxide ions; Acidilobus saccharovorans [Slutskaya 2012]
- SOD activity is measured using a method employing xanthine and xanthine oxidase to generate superoxide radicals which react with 2-(4-iodophenyl)-3-(4-nitrophenol)-5-phenyltetrazolium chloride (INT) to form a red formazan dye. The SOD activity is then measured spectrophotometrically by the degree of inhibition of this reaction by means of the decrease in absorbance at 505 nm, 37°C; Sardinella aurita [Ben Khaled 2014]
- SOD activity measurement by the ferricytochrome c method, using xanthine/xanthine oxidase as the source of superoxide radicals; Citrullus lanatus [Rodriguez-Serrano 2007]
- SOD activity measurement using the nitroblue tetrazolium; Aspergillus niger, Aspergillus niger 26 [Dolashki 2008]
- SOD enzyme activity measurement is based on the inhibition of nitroblue tetrazolium reduction by superoxide radical generated by xanthine/xanthine oxidase; Sus scrofa [Wu 2010]
- addition of hexacyanoferrate results in reduction of Cu(II) to Cu(I); Bos taurus, Bos taurus CuZn-SOD [Fee 1973]
- coupled assay method using inhibition of the autooxidation of pyrogallol; Bos taurus [Zhan 2009]
- covalent modification of the conserved Tyr41 in the active site, Tyr41 and His155 are involved in catalysis, hydrogen bond network including three solvent molecules connecting the iron-ligating hydroxide ion via H155 with F41 and H37, Y41 and H155 are important for the structural and functional properties of SOD, overview; Saccharolobus solfataricus [Gogliettino 2004]
- determination of superoxide dismutase is performed using the method of inhibition of epinephrine auto-oxidation in alkaline medium and the measurement of the absorbance of the resulting product at 340 nm; Gallus gallus [Wawrzykowski 2011]
- dismutation of superoxide anions is promoted by reduction of Cu2+ to Cu+; Rattus norvegicus, Rattus norvegicus CuZn-SOD [Hoshino 1985]
- enzyme PschSOD exhibits superoxide dismutase and peroxidase activities. The enzyme utilizes its own dismutation product, the H2O2 in presence of bicarbonate; Pisum sativum [Tuteja 2015]
- enzyme activity assay method using riboflavin and nitroblue tetrazolium (NBT) reduction; Caragana jubata [Kumar 2016]
- enzyme activity assay using nitroblue tetrazolium and riboflavin; Fritillaria meleagris [Jevremovic 2010]
- enzyme activity detection by water-soluble tetrazolium (WST-1) assay. This assay is based on the detection of a water-soluble formazan dye that is formed upon reduction of water-soluble tetrazolium salt, WST-1, by the superoxide anion; Homo sapiens [Shrestha 2016]
- enzyme activity determination by NBT reduction; Triticum aestivum [Lai 2008]
- enzyme activity determination with riboflavin and nitroblue tetrazolium (NBT), kinetics; Stemona tuberosa [Niyomploy 2014]
- enzyme activity is measured byy the enzyme caused inhibition of the xanthine oxidase coupling reaction; Sonneratia alba [Wang 2013]
- enzyme activity measurement by determination of inhibition through the enzyme of pyrogallol autoxidation to purpurogallin; Avicennia marina [Zeinali 2017]
- enzyme activity measurement by reduction of NBT; Rhodotorula mucilaginosa, Rhodotorula mucilaginosa AN5 [Kan 2017]
- enzyme activity of recombinant MgMnSOD1 is assayed by using 2-(4-iodophenyl)-3-(4-nitrophenyl)-5-(2,4-disulfophenyl)-2H-tetrazolium, i.e. WST-1. The method shows high sensitivity due to the lower reaction rate of WST-1 and superoxide anion; Miscanthus x giganteus [Zeng 2015]
- enzyme can reduce ferrocyanide to ferricyanide at pH 5.0-8.7; Bos taurus, Bos taurus CuZn-SOD [Morpurgo 1976]
- equilibrium binding of Escherichia coli MnSOD to poly(U), poly(A), poly(C), poly(dU) and double-stranded (ds) DNA, overview. The polynucleotides bind to MnSOD in the following affinity hierarchy, poly(dU) N poly(U) N dsDNA N poly(A) N poly(C). The differences in the hierarchy are not large in magnitude as the poly(dU) bound with less than a 100fold higher affinity than poly(C). For each polynucleotide, Kobs decreases only slightly with increasing [K+], surprising for a relatively non-specific nucleic acid protein. There is either only one binding site shared by these polynucleotides or the larger site size occluded by poly(C) overlaps that of poly(U) and poly(A), but extends further on the protein; Escherichia coli [Smolik 2014]
- native and recombinant enzyme ossess a covalent modification of the conserved Tyr41 in the active site, Tyr41 plays an important role in the enzyme activity and the maintenance of the structural architecture of SOD, overview; Saccharolobus solfataricus [De Vendittis 2001]
- superoxide dismutase activity is measured by the inhibition of nitro blue tetrazolium reduction in the presence of the superoxide anion generated by the xanthine and xanthine oxidase system; Sus scrofa [Orzolek 2013]
- superoxide dismutase inhibits pyrogallol autoxidation in alkaline medium characterized by increases in oxygen consumption. The primary products of pyrogallol autoxidation are H2O2 by reduction of O2 and pyrogallol-orthoquinone by oxidation of pyrogallol. SOD is catalyzing a reaction that annuls the forward electron transfer step that produces superoxide and pyrogallol-semiquinone, both oxygen radicals. By dismutating these oxygen radicals, SOD can reverse autoxidation. Analysis of reaction parameters, overview; Bos taurus [Ramasarma 2015]
- the enzyme activity assay uses the p-nitro blue tetrazolium chloride (NBT) solution method; Deschampsia antarctica [Rojas-Contreras 2015]
- the enzyme activity is detected by its ability to inhibit the autoxidation of epinephrine at pH 10.2; Homo sapiens [Rasheed 2014]
- the enzyme activity is determined by measuring by inhibition of autooxidation of pyrogallol; Triticum aestivum [Asthir 2011]
- the enzyme assay measures the enzyme's ability to inhibit the oxidation of hydroxylamine catalyzed by the xanthine-xanthine oxidase system; Meretrix meretrix [Gao 2012]
- the extracellular enzyme appears to bind lipopolysaccharides, recognition mechanisms can be provided by several actors which can interplay such as plasma LBP-binding protein (LBP), membrane bound or soluble forms of CD14 and integrins; Crassostrea gigas [Zeinali 2015]
- unusual covalent modification of the conserved Tyr41 in the active site, interactions Tyr41-His155, overview; Saccharolobus solfataricus [Ursby 1999]
- 2 O2.- + 2 H+ + -> O2 + H2O2; Aeropyrum pernix [Nakamura 2011]
- 2 O2.- + 2 H+ -> O2 + H2O2; Sulfolobus acidocaldarius, Sulfolobus acidocaldarius DSM 639 [Kardinahl 1996]
- 2 O2.- + 2 H+ -> O2 + H2O2 (activity determination by the epinephrine assay: at alkaline pH, superoxide anion O2- causes the oxidation of epinephrine to adrenochrome, SOD competes with this reaction by decreasing the adrenochrome formation); Allium sativum [Sfaxi 2009]
- 2 O2.- + 2 H+ -> O2 + H2O2 (dismutation of superoxide in a two-step reaction: 1. O2.- + Fe3+-SOD = O2 + Fe2+-SOD, 2. O2.- + Fe2+-SOD + 2 H+ = H2O2 + Fe3+-SOD); Saccharolobus solfataricus [Ursby 1999]
- 2 O2.- + 2 H+ -> O2 + H2O2 (enzyme activity assay by measurement of inhibition of reduction of cytochrome c by O2- produced by the xanthine oxidase/xanthine reaction); Laternula elliptica [Park 2009]
- 2 O2.- + 2 H+ => O2 + H2O2 (enzyme activity determination by xanthine-xanthine oxidase-nitro blue tetrazolium assay); Homo sapiens [Ghosh 2009]
- 2 superoxide + 2 H+ -> O2 + H2O2; Archaeoglobus fulgidus, Aeropyrum pernix, Thermus thermophilus [Abreu 2001, Li 2017, Li 2016c]
- nitro blue tetrazolium + ? -> ?; Solanum lycopersicum, Psidium guajava [Kumar 2004, Sivaprakasam 2004]
- Nitroblue Tetrazolium + ? -> ? (enzyme inhibits superoxide-induced reduction of colorless Nitroblue Tetrazolium dye to its oxidized blue formazan form); Marinomonas sp., Marinomonas sp. NJ522 [Zheng 2006]

References:
[Morpurgo 1976] Morpurgo, L.; Mavelli, I.; Calabrese, L.; Agro, A.F.; Rotilio, G. A ferrocyanide charge-transfer complex of bovine superoxide dismutase. Relevance of the zinc imidazolate bond to the redox properties of the enzyme (1976), Biochem. Biophys. Res. Commun., 70, 607-614.
[Fee 1973] Fee, J.A.; DeCorleto, P.E. Observations on the oxidation-reduction properties of bovine erythrocyte superoxide dismutase (1973), Biochemistry, 12, 4893-4899.
[Hoshino 1985] Hoshino, T.; Ohta, Y.; Ishiguro, I. The effect of sulfhydryl compounds on the catalytic activity of Cu, Zn-superoxide dismutase purified from rat liver (1985), Experientia, 41, 1416-1419.
[Kumar 2004] Kumar, S.; Dhillon, S.; Singh, D.; Singh, R. Partial purification and characterization of superoxide dismutase from tomato (Lycopersion esculentum) fruit (2004), J. Food Sci. Nutr., 9, 283-288.
[Sivaprakasam 2004] Sivaprakasam, G.; Singh, D.; Dhillon, S.; Malhotra, S.P.; Ahlawat, T.R.; Singh, R. Purification and characterization of superoxide dismutase from guava (Psidium guajava L.) (2004), Physiol. Mol. Biol. Plants, 10, 59-64.
[Zheng 2006] Zheng, Z.; Jiang, Y.H.; Miao, J.L.; Wang, Q.F.; Zhang, B.T.; Li, G.Y. Purification and characterization of a cold-active iron superoxide dismutase from a ssychrophilic bacterium, Marinomonas sp. NJ522 (2006), Biotechnol. Lett., 28, 85-88.
[Keith 2007] Keith, K.E.; Valvano, M.A. Characterization of SodC, a periplasmic superoxide dismutase from Burkholderia cenocepacia (2007), Infect. Immun., 75, 2451-2460.
[Gogliettino 2004] Gogliettino, M.A.; Tanfani, F.; Scire, A.; Ursby, T.; Adinolfi, B.S.; Cacciamani, T.; De Vendittis, E. The role of Tyr41 and His155 in the functional properties of superoxide dismutase from the archaeon Sulfolobus solfataricus (2004), Biochemistry, 43, 2199-2208.
[De Vendittis 2001] De Vendittis, E.; Ursby, T.; Rullo, R.; Gogliettino, M.A.; Masullo, M.; Bocchini, V. Phenylmethanesulfonyl fluoride inactivates an archaeal superoxide dismutase by chemical modification of a specific tyrosine residue. Cloning, sequencing and expression of the gene coding for Sulfolobus solfataricus superoxide dismutase (2001), Eur. J. Biochem., 268, 1794-1801.
[Knapp 1999] Knapp, S.; Kardinahl, S.; Hellgren, N.; Tibbelin, G.; Schäfer, G.; Ladenstein, R. Refined crystal structure of a superoxide dismutase from the hyperthermophilic archaeon Sulfolobus acidocaldarius at 2.2 A resolution. (1999), J. Mol. Biol., 285, 689-702.
[Ursby 1999] Ursby, T.; Adinolfi, B.S.; Al-Karadaghi, S.; De Vendittis, E.; Bocchini, V. Iron superoxide dismutase from the archaeon Sulfolobus solfataricus: analysis of structure and thermostability (1999), J. Mol. Biol., 286, 189-205.
[Deitrich 2007] Deitrich, C.L.; Raab, A.; Pioselli, B.; Thomas-Oates, J.E.; Feldmann, J. Chemical preparation of an isotopically enriched superoxide dismutase and its characterization as a standard for species-specific isotope dilution analysis (2007), Anal. Chem., 79, 8381-8390.
[Yamamoto 2007] Yamamoto, K.; Kimura, M.; Aso, Y.; Banno, Y.; Koga, K. Characterization of superoxide dismutase from the fall webworm, Hyphantria cunea: comparison of its properties to superoxide dismutase from the silkworm Bombyx mori (2007), Appl. Entomol. Zool., 42, 465-472.
[Raimondi 2008] Raimondi, S.; Uccelletti, D.; Matteuzzi, D.; Pagnoni, U.M.; Rossi, M.; Palleschi, C. Characterization of the superoxide dismutase SOD1 gene of Kluyveromyces marxianus L3 and improved production of SOD activity (2008), Appl. Microbiol. Biotechnol., 77, 1269-1277.
[Krumova 2008] Krumova, E.; Dolashki, A.; Pashova, S.; Dolashka-Angelova, P.; Stevanovic, S.; Hristova, R.; Stefanova, L.; Voelter, W.; Angelova, M. Unusual location and characterization of Cu/Zn-containing superoxide dismutase from filamentous fungus Humicola lutea (2008), Arch. Microbiol., 189, 121-130.
[Secondo 2008] Secondo, A.; De Mizio, M.; Zirpoli, L.; Santillo, M.; Mondola, P. The Cu-Zn superoxide dismutase (SOD1) inhibits ERK phosphorylation by muscarinic receptor modulation in rat pituitary GH3 cells (2008), Biochem. Biophys. Res. Commun., 376, 143-147.
[Zheng 2007] Zheng, J.; Domsic, J.F.; Cabelli, D.; McKenna, R.; Silverman, D.N. Structural and kinetic study of differences between human and Escherichia coli manganese superoxide dismutases (2007), Biochemistry, 46, 14830-14837.
[Abreu 2008] Abreu, I.A.; Hearn, A.; An, H.; Nick, H.S.; Silverman, D.N.; Cabelli, D.E. The kinetic mechanism of manganese-containing superoxide dismutase from Deinococcus radiodurans: a specialized enzyme for the elimination of high superoxide concentrations (2008), Biochemistry, 47, 2350-2356.
[Park 2008] Park, K.H.; Vincent, I. Presymptomatic biochemical changes in hindlimb muscle of G93A human Cu/Zn superoxide dismutase 1 transgenic mouse model of amyotrophic lateral sclerosis (2008), Biochim. Biophys. Acta, 1782, 462-468.
[Esposito 2008] Esposito, L.; Seydel, A.; Aiello, R.; Sorrentino, G.; Cendron, L.; Zanotti, G.; Zagari, A. The crystal structure of the superoxide dismutase from Helicobacter pylori reveals a structured C-terminal extension (2008), Biochim. Biophys. Acta, 1784, 1601-1606.
[Shijin 2007] Shijin, E.; Guo, F.; Liu, S.; Chen, J.; Wang, Y.; Li, D. Purification, characterization, and molecular cloning of a thermostable superoxide dismutase from Thermoascus aurantiacus (2007), Biosci. Biotechnol. Biochem., 71, 1090-1093.
[Donate 2008] Donate, F.; Juarez, J.C.; Burnett, M.E.; Manuia, M.M.; Guan, X.; Shaw, D.E.; Smith, E.L.; Timucin, C.; Braunstein, M.J.; Batuman, O.A.; Mazar, A.P. Identification of biomarkers for the antiangiogenic and antitumour activity of the superoxide dismutase 1 (SOD1) inhibitor tetrathiomolybdate (ATN-224) (2008), Br. J. Cancer, 98, 776-783.
[Broeyer 2008] Broeyer, F.J.; van Aken, B.E.; Suzuki, J.; Kemme, M.J.; Schoemaker, H.C.; Cohen, A.F.; Mizushima, Y.; Burggraaf, J. The pharmacokinetics and effects of a long-acting preparation of superoxide dismutase (PC-SOD) in man (2008), Br. J. Clin. Pharmacol., 65, 22-29.
[Verreth 2007] Verreth, W.; De Keyzer, D.; Davey, P.C.; Geeraert, B.; Mertens, A.; Herregods, M.C.; Smith, G.; Desjardins, F.; Balligand, J.L.; Holvoet, P. Rosuvastatin restores superoxide dismutase expression and inhibits accumulation of oxidized LDL in the aortic arch of obese dyslipidemic mice (2007), Br. J. Pharmacol., 151, 347-355.
[Trubiani 2007] Trubiani, G.; Al Chawaf, A.; Belsham, D.D.; Barsyte-Lovejoy, D.; Lovejoy, D.A. Teneurin carboxy (C)-terminal associated peptide-1 inhibits alkalosis-associated necrotic neuronal death by stimulating superoxide dismutase and catalase activity in immortalized mouse hypothalamic cells (2007), Brain Res., 1176, 27-36.
[Rezg 2008] Rezg, R.; Mornagui, B.; El-Fazaa, S.; Gharbi, N. Biochemical evaluation of hepatic damage in subchronic exposure to malathion in rats: effect on superoxide dismutase and catalase activities using native PAGE (2008), C. R. Biol., 331, 655-662.
[Hodyc 2007] Hodyc, D.; Snorek, M.; Brtnicky, T.; Herget, J. Superoxide dismutase mimetic tempol inhibits hypoxic pulmonary vasoconstriction in rats independently of nitric oxide production (2007), Exp. Physiol., 92, 945-951.
[Wang 2007] Wang, Y.; Wang, H.; Yang, C.H.; Wang, Q.; Mei, R. Two distinct manganese-containing superoxide dismutase genes in Bacillus cereus: their physiological characterizations and roles in surviving in wheat rhizosphere (2007), FEMS Microbiol. Lett., 272, 206-213.
[Prabhu 2007] Prabhu, H.R.; Nandini, M. Inhibition of selenium dependent glutathione peroxidase and superoxide dismutase in rats by diethyldithiocarbamate: effect of pre-administration of alpha-tocopherol (2007), Indian J. Exp. Biol., 45, 465-468.
[Smyth 2007] Smyth, R.; Munday, M.R.; York, M.J.; Clarke, C.J.; Dare, T.; Turton, J.A. Comprehensive characterization of serum clinical chemistry parameters and the identification of urinary superoxide dismutase in a carbon tetrachloride-induced model of hepatic fibrosis in the female Hanover Wistar rat (2007), Int. J. Exp. Pathol., 88, 361-376.
[Lai 2008] Lai, L.S.; Chang, P.C.; Chang, C.T. Isolation and characterization of superoxide dismutase from wheat seedlings (2008), J. Agric. Food Chem., 56, 8121-8129.
[Braesen 2007] Braesen, J.H.; Leppaenen, O.; Inkala, M.; Heikura, T.; Levin, M.; Ahrens, F.; Rutanen, J.; Pietsch, H.; Bergqvist, D.; Levonen, A.L.; Basu, S.; Zeller, T.; Kloeppel, G.; Laukkanen, M.O.; Ylae-Herttuala, S. Extracellular superoxide dismutase accelerates endothelial recovery and inhibits in-stent restenosis in stented atherosclerotic Watanabe heritable hyperlipidemic rabbit aorta (2007), J. Am. Coll. Cardiol., 50, 2249-2253.
[Gao 2008] Gao, F.; Koenitzer, J.R.; Tobolewski, J.M.; Jiang, D.; Liang, J.; Noble, P.W.; Oury, T.D. Extracellular superoxide dismutase inhibits inflammation by preventing oxidative fragmentation of hyaluronan (2008), J. Biol. Chem., 283, 6058-6066.
[Rodriguez-Serrano 2007] Rodriguez-Serrano, M.; Romero-Puertas, M.C.; Pastori, G.M.; Corpas, F.J.; Sandalio, L.M.; del Rio, L.A.; Palma, J.M. Peroxisomal membrane manganese superoxide dismutase: characterization of the isozyme from watermelon (Citrullus lanatus Schrad.) cotyledons (2007), J. Exp. Bot., 58, 2417-2427.
[Wang 2008] Wang, X.; Yang, H.; Ruan, L.; Liu, X.; Li, F.; Xu, X. Cloning and characterization of a thermostable superoxide dismutase from the thermophilic bacterium Rhodothermus sp. XMH10 (2008), J. Ind. Microbiol. Biotechnol., 35, 133-139.
[Roberts 2007] Roberts, B.R.; Tainer, J.A.; Getzoff, E.D.; Malencik, D.A.; Anderson, S.R.; Bomben, V.C.; Meyers, K.R.; Karplus, P.A.; Beckman, J.S. Structural characterization of zinc-deficient human superoxide dismutase and implications for ALS (2007), J. Mol. Biol., 373, 877-890.
[Kawakami 2007] Kawakami, E.; Hirano, T.; Hori, T.; Tsutsui, T. Testicular superoxide dismutase activity, heat shock protein 70 concentration and blood plasma inhibin-alpha concentration of dogs with a Sertoli cell tumor in a unilateral cryptorchid testis (2007), J. Vet. Med. Sci., 69, 1259-1262.
[Suzuki 2008] Suzuki, J.; Broeyer, F.; Cohen, A.; Takebe, M.; Burggraaf, J.; Mizushima, Y. Pharmacokinetics of PC-SOD, a lecithinized recombinant superoxide dismutase, after single- and multiple-dose administration to healthy Japanese and Caucasian volunteers (2008), J. Clin. Pharmacol., 48, 184-192.
[Thirach 2007] Thirach, S.; Cooper, C.R.; Vanittanakom, P.; Vanittanakom, N. The copper, zinc superoxide dismutase gene of Penicillium marneffei: cloning, characterization, and differential expression during phase transition and macrophage infection (2007), Med. Mycol., 45, 409-417.
[Lima 2007] Lima, O.C.; Larcher, G.; Vandeputte, P.; Lebouil, A.; Chabasse, D.; Simoneau, P.; Bouchara, J.P. Molecular cloning and biochemical characterization of a Cu,Zn-superoxide dismutase from Scedosporium apiospermum (2007), Microbes Infect., 9, 558-565.
[Chen 2007] Chen, X.; Kodama, T.; Iida, T.; Honda, T. Demonstration and characterization of manganese superoxide dismutase of Providencia alcalifaciens (2007), Microbiol. Immunol., 51, 951-961.
[Zhang 2008] Zhang, K.; Wang, G.; Zou, Z.; Jia, X.; Wang, S.; Lin, P.; Chen, Y.; Zhang, Z.; Wang, Y. Cloning, characterization and TBT exposure response of CuZn superoxide dismutase from Haliotis diversicolor supertexta (2008), Mol. Biol. Rep., 36, 583-594.
[Seo 2007] Seo, S.N.; Lee, J.H.; Kim, Y.M. Characterization of an iron- and manganese-containing superoxide dismutase from Methylobacillus sp. strain SK1 DSM 8269 (2007), Mol. Cells, 23, 370-378.
[Dufernez 2008] Dufernez, F.; Derelle, E.; Noel, C.; Sanciu, G.; Mantini, C.; Dive, D.; Soyer-Gobillard, M.O.; Capron, M.; Pierce, R.J.; Wintjens, R.; Guillebault, D.; Viscogliosi, E. Molecular characterization of iron-containing superoxide dismutases in the heterotrophic dinoflagellate Crypthecodinium cohnii (2008), Protist, 159, 223-238.
[Dolashki 2008] Dolashki, A.; Abrashev, R.; Stevanovic, S.; Stefanova, L.; Ali, S.A.; Velkova, L.; Hristova, R.; Angelova, M.; Voelter, W.; Devreese, B.; Van Beeumen, J.; Dolashka-Angelova, P. Biochemical properties of Cu/Zn-superoxide dismutase from fungal strain Aspergillus niger 26 (2008), Spectrochim. Acta A. Mol. Biomol. Spectrosc., 71, 975-983.
[Zhan 2009] Zhan, Z.J.; Zhou, Z.G.; Shan, W.G. Preparation and characterization of Cu,Zn-superoxide dismutase covalently modified by polyunsaturated fatty acids (2009), Biochemistry (Moscow), 74, 1266-1269.
[Sfaxi 2009] Sfaxi, I.H.; Ferraro, D.; Fasano, E.; Pani, G.; Limam, F.; Marzouki, M.N. Inhibitory effects of a manganese superoxide dismutase isolated from garlic (Allium sativum L.) on in vitro tumoral cell growth (2009), Biotechnol. Prog., 25, 257-264.
[Park 2009] Park, H.; Ahn, I.Y.; Lee, J.K.; Shin, S.C.; Lee, J.; Choy, E.J. Molecular cloning, characterization, and the response of manganese superoxide dismutase from the Antarctic bivalve Laternula elliptica to PCB exposure (2009), Fish Shellfish Immunol., 27, 522-528.
[Ghosh 2009] Ghosh, K.; Tyagi, N.; Kumar, P.; Singh, U.P.; Goel, N. Stabilization of Mn(II) and Mn(III) in mononuclear complexes derived from tridentate ligands with N(2)O donors: Synthesis, crystal structure, superoxide dismutase activity and DNA interaction studies (2009), J. Inorg. Biochem., 104, 9-18.
[Jevremovic 2010] Jevremovic, S.; Petric, M.; Zivkovic, S.; Trifunovic, M.; Subotic, A. Superoxide dismutase activity and isoenzyme profiles in bulbs of snakes head fritillary in response to cold treatment (2010), Arch. Biol. Sci., 62, 553-558.
[Wu 2010] Wu, J.R.; Lin, Y.; Zheng, Z.Y.; Lin, C.C.; Zhan, X.B.; Shen, Y.Q. Improvement of the CuZn-superoxide dismutase enzyme activity and stability as a therapeutic agent by modification with polysialic acids (2010), Biotechnol. Lett., 32, 1939-1945.
[Wawrzykowski 2011] Wawrzykowski, J.; Kankofer, M. Changes in activity during storage and characteristics of superoxide dismutase from hen eggs (Gallus gallus domesticus) (2011), Eur. Food Res. Technol., 232, 479-484.
[Nakamura 2011] Nakamura, T.; Torikai, K.; Uegaki, K.; Morita, J.; Machida, K.; Suzuki, A.; Kawata, Y. Crystal structure of the cambialistic superoxide dismutase from Aeropyrum pernix K1 - insights into the enzyme mechanism and stability (2011), FEBS J., 278, 598-609.
[Kardinahl 1996] Kardinahl, S.; Schmidt, C.L.; Petersen, A.; Schaefer, G. Isolation, characterization and crystallization of an iron-superoxide dismutase from the crenarchaeon Sulfolobus acidocaldarius (1996), FEMS Microbiol. Lett., 138, 65-70.
[Abreu 2001] Abreu, I.A.; Saraiva, L.M.; Soares, C.M.; Teixeira, M.; Cabelli, D.E. The mechanism of superoxide scavenging by Archaeoglobus fulgidus neelaredoxin (2001), J. Biol. Chem., 276, 38995-39001.
[Slutskaya 2012] Slutskaya, E.S.; Bezsudnova, E.Y.; Mardanov, A.V.; Safenkova, I.V.; Kleimenov, S.Y.; Chebotareva, N.A.; Gumerov, V.M.; Ravin, N.V.; Skryabin, K.G.; Popov, V.O. Iron-dependent superoxide dismutase from novel thermoacidophilic crenarchaeon Acidilobus saccharovorans: from gene to active enzyme (2012), Biochemistry (Moscow), 77, 1368-1376.
[Mahanty 2012] Mahanty, S.; Kaul, T.; Pandey, P.; Reddy, R.A.; Mallikarjuna, G.; Reddy, C.S.; Sopory, S.K.; Reddy, M.K. Biochemical and molecular analyses of copper-zinc superoxide dismutase from a C4 plant Pennisetum glaucum reveals an adaptive role in response to oxidative stress (2012), Gene, 505, 309-317.
[Asthir 2011] Asthir, B.; Koundal, A.; Bains, N.S. Kinetic properties of cell wall bound superoxide dismutase in leaves of wheat (Triticum aestivum L.) following stripe rust (Puccinia striiformis) infection (2011), Indian J. Biochem. Biophys., 48, 341-345.
[Gao 2012] Gao, X.; He, C.; Liu, H.; Li, H.; Zhu, D.; Cai, S.; Xia, Y.; Wang, Y.; Yu, Z. Intracellular Cu/Zn superoxide dismutase (Cu/Zn-SOD) from hard clam Meretrix meretrix: its cDNA cloning, mRNA expression and enzyme activity (2012), Mol. Biol. Rep., 39, 10713-10722.
[Wang 2013] Wang, F.; Wu, Q.; Zhang, Z.; Chen, S.; Zhou, R. Cloning, expression, and characterization of iron superoxide dismutase in Sonneratia alba, a highly salt tolerant mangrove tree (2013), Protein J., 32, 259-265.
[Orzolek 2013] Orzolek, A.; Wysocki, P.; Strzezek, J.; Kordan, W. Superoxide dismutase (SOD) in boar spermatozoa: purification, biochemical properties and changes in activity during semen storage (16?C) in different extenders (2013), Reprod. Biol., 13, 34-40.
[Rojas-Contreras 2015] Rojas-Contreras, J.A.; de la Rosa, A.P.; De Leon-Rodriguez, A. Expression and characterization of a recombinant psychrophilic Cu/Zn superoxide dismutase from Deschampsia antarctica E. Desv. [Poaceae] (2015), Appl. Biochem. Biotechnol., 175, 3287-3296 .
[Smolik 2014] Smolik, A.C.; Bengez-Pudja, L.; Cheng, I.; Mascotti, D.P. Characterization of E. coli manganese superoxide dismutase binding to RNA and DNA (2014), Biochim. Biophys. Acta, 1844, 2251-2256 .
[Ben Khaled 2014] Ben Khaled, H.; Ktari, N.; Siala, R.; Hmidet, N.; Bayoudh, A.; Nasri, M.; Ghorbel, S. A heat-stable Cu/Zn superoxide dismutase from the viscera of sardinelle (Sardinella aurita) purification and biochemical characterization (2014), Biologia (Poland), 69, 1770-1776 .
[Li 2017] Li, M.; Guo, S.; Li, X.; Wang, Q.; Zhu, L.; Yin, C.; Wang, W. Engineering a highly thermostable and stress tolerant superoxide dismutase by N-terminal modification and metal incorporation (2017), Biotechnol. Bioprocess Eng., 22, 725-733 .
[Tuteja 2015] Tuteja, N.; Mishra, P.; Yadav, S.; Tajrishi, M.; Baral, S.; Sabat, S.C. Heterologous expression and biochemical characterization of a highly active and stable chloroplastic CuZn-superoxide dismutase from Pisum sativum (2015), BMC Biotechnol., 15, 3-3 .
[Rasheed 2014] Rasheed, Z.; Alzolibani, A.A.; Al-Shobaili, H.A.; Saif, G.B.; Al Robaee, A.A. Biochemical and immunological studies on erythrocytes superoxide dismutase modified by nitric oxide in patients with alopecia areata implications in alopecia patchy persistent and alopecia universalis (2014), Immunol. Lett., 160, 50-57 .
[Zeinali 2017] Zeinali, F.; Homaei, A.; Kamrani, E. Identification and kinetic characterization of a novel superoxide dismutase from Avicennia marina an antioxidant enzyme with unique features (2017), Int. J. Biol. Macromol., 105, 1556-1562 .
[Zeinali 2015] Zeinali, F.; Homaei, A.; Kamrani, E. Sources of marine superoxide dismutases characteristics and applications (2015), Int. J. Biol. Macromol., 79, 627-637 .
[Kan 2017] Kan, G.; Wen, H.; Wang, X.; Zhou, T.; Shi, C. Cloning and characterization of iron-superoxide dismutase in Antarctic yeast strain Rhodotorula mucilaginosa AN5 (2017), J. Basic Microbiol., 57, 680-690 .
[Ramasarma 2015] Ramasarma, T.; Rao, A.V.; Devi, M.M.; Omkumar, R.V.; Bhagyashree, K.S.; Bhat, S.V. New insights of superoxide dismutase inhibition of pyrogallol autoxidation (2015), Mol. Cell. Biochem., 400, 277-285 .
[Shrestha 2016] Shrestha, P.; Yun, J.H.; Kim, W.T.; Kim, T.Y.; Lee, W. Cloning, purification, and characterization of recombinant human extracellular superoxide dismutase in SF9 insect cells (2016), Mol. Cells, 39, 242-249 .
[Zeng 2015] Zeng, X.; Cheng, N.; Zheng, X.; Diao, Y.; Fang, G.; Jin, S.; Zhou, F.; Hu, Z. Molecular cloning and characterization of two manganese superoxide dismutases from Miscanthus x giganteus (2015), Plant Cell Rep., 34, 2137-2149 .
[Niyomploy 2014] Niyomploy, P.; Boonsombat, R.; Karnchanatat, A.; Sangvanich, P. A superoxide dismutase purified from the roots from Stemona tuberosa (2014), Prep. Biochem. Biotechnol., 44, 663-679 .
[Kumar 2016] Kumar, A.; Sharma, M.; Bhardwaj, P.; Vats, S.; Singh, D.; Kumar, S. Copper, zinc superoxide dismutase from Caragana jubata a thermostable enzyme that functions under a broad pH and temperature window (2016), Process Biochem., 51, 1434-1444 .
[Li 2016c] Li, H.; Feng, Z.; Sun, Y.; Ning, S.; Zhou, W.; Liu, A.; Pan, F.; Zhao, X.; Zhu, H.; Lu, J. Engineering a thermostable iron superoxide dismutase based on manganese superoxide dismutase from Thermus thermophilus (2016), Process Biochem., 51, 39-47 .